TFAP4 (transcription factor AP-4)
Homo sapiens, OmniPath curated transcription factor targets

Targets, with the resources that list them (8):
- CDKN1A (cyclin dependent kinase inhibitor 1A): CollecTRI, DoRothEA, ExTRI, TRRUST; PMID 18818310, 19270520, 23874636
- SALL2 (spalt like transcription factor 2): CollecTRI, DoRothEA, ExTRI, SIGNOR, TRRUST; PMID 21228219, 24040083
- MDM2 (MDM2 proto-oncogene): CollecTRI, DoRothEA, ExTRI, GEREDB, IntAct, JASPAR, SIGNOR, TRRUST; PMID 14990790, 19505873
- PENK (proenkephalin): CollecTRI, DoRothEA, DoRothEA-A, NFIRegulomeDB, PAZAR; PMID 1828294
- PPP2R2B (protein phosphatase 2 regulatory subunit Bbeta): CollecTRI, DoRothEA, ExTRI, TRRUST; PMID 20533062
- IFNG (interferon gamma): CollecTRI, DoRothEA, ExTRI, GEREDB, NTNU.Curated, TRRUST; PMID 12836278
- CLCN5 (Cl-/H+ antiporter 5): CollecTRI, DoRothEA, TRRUST; PMID 15086899
- MUC4 (mucin 4, cell surface associated): CollecTRI, DoRothEA, TRRUST; PMID 11418607
